EC 4.6.1.1: adenylate cyclase

Other names: 3',5'-cyclic AMP synthetase; adenyl cyclase; adenylyl cyclase; ATP pyrophosphate-lyase
Class: Lyases (EC 4.-.-.-) > Phosphorus-oxygen lyases (EC 4.6.-.-) > Phosphorus-oxygen lyases (EC 4.6.1.-)
Reaction catalysed:
- ATP = 3',5'-cyclic AMP + diphosphate
Rhea reactions: ATP = 3',5'-cyclic AMP + diphosphate (RHEA:15389)
Comments:
- Also acts on dATP to form 3',5'-cyclic dAMP.
- Requires pyruvate.
- Activated by NAD(+) in presence of EC 2.4.2.31.
Cofactors recorded on its proteins: Mg(2+) (66), Mn(2+) (44), FAD (4), Ca(2+) (1)

Swiss-Prot proteins (95 in 49 organisms):
- Aeromonas hydrophila: cya (Q59119), cyaB (O69199)
- Allostigmatella aurantiaca (Stigmatella aurantiaca): cyaA (P40137), cyaB (P40138)
- Anabaena cylindrica: cya (P43524)
- Bacillus anthracis: cya (P40136)
- Bordetella bronchiseptica (strain ATCC BAA-588 / NCTC 13252 / RB50) (Alcaligenes bronchisepticus): cya (Q57506)
- Bordetella pertussis (strain ATCC 9797 / DSM 5571 / CCUG 30873 / LMG 14455 / NCTC 10739 / 18323): cya (J7QLC0)
- Bordetella pertussis (strain Tohama I / ATCC BAA-589 / NCTC 13251): cya (P0DKX7)
- Bos taurus (Bovine): ADCY1 (P19754), ADCY7 (Q29450)
- Canis lupus familiaris (Dog) (Canis familiaris): ADCY5 (P30803), ADCY6 (P30804)
- Dickeya chrysanthemi (Pectobacterium chrysanthemi) (Erwinia chrysanthemi): cya (P40130)
- Dictyostelium discoideum (Social amoeba): acaA (Q03100), acrA (Q55F68), acgA (Q03101)
- Drosophila melanogaster (Fruit fly): Ac78C (Q9VP76), ACXE (Q9VK50), Ac76E (Q9VW60), Adcy1 (P32870)
- Escherichia coli (strain K12): cyaA (P00936)
- Escherichia coli O157:H7: cyaA (Q8XAP1)
- Escherichia coli O6:H1 (strain CFT073 / ATCC 700928 / UPEC): cyaA (Q8FBP0)
- Euglena gracilis: pacA (Q8S9F2), pacB (Q8S9F1)
- Euglena longa (Euglenophycean alga) (Astasia longa): pacA (Q76L34), pacB (Q76L33)
- Gallus gallus (Chicken): ADCY9 (Q9DGG6)
- Glutamicibacter nicotianae (Arthrobacter nicotianae): cya (P27580)
- Haemophilus influenzae (strain ATCC 51907 / DSM 11121 / KW20 / Rd): cyaA (P40134)
- Homo sapiens (Human): ADCY1 (Q08828), ADCY2 (Q08462), ADCY3 (O60266), ADCY4 (Q8NFM4), ADCY5 (O95622), ADCY6 (O43306), ADCY7 (P51828), ADCY8 (P40145), ADCY9 (O60503), ADCY10 (Q96PN6)
- Lachancea kluyveri (Yeast) (Saccharomyces kluyveri): CYR1 (P23466)
- Leishmania donovani: RAC-A (Q27675), RAC-B (Q25263)
- Methanocaldococcus jannaschii (strain ATCC 43067 / DSM 2661 / JAL-1 / JCM 10045 / NBRC 100440) (Methanococcus jannaschii): MJ0240 (Q57692)
- Mus musculus (Mouse): P83855, Adcy1 (O88444), Adcy2 (Q80TL1), Adcy3 (Q8VHH7), Adcy4 (Q91WF3), Adcy5 (P84309), Adcy6 (Q01341), Adcy7 (P51829), Adcy8 (P97490), Adcy9 (P51830), Adcy10 (Q8C0T9)
- Mycobacterium bovis (strain ATCC BAA-935 / AF2122/97): cya (P0A4Y1)
- Mycobacterium tuberculosis (strain ATCC 25618 / H37Rv): cya (P9WQ35), lipJ (O07732), Rv1264 (P9WMU9)
- Mycobacterium tuberculosis (strain CDC 1551 / Oshkosh): cya (P9WQ34), MT1302 (P9WMU8)
- Mycosarcoma maydis (Corn smut fungus) (Ustilago maydis): UAC1 (P49606)
- Neurospora crassa (strain ATCC 24698 / 74-OR23-1A / CBS 708.71 / DSM 1257 / FGSC 987): cr-1 (Q01631)
- Oryctolagus cuniculus (Rabbit): ADCY5 (P40144), ADCY10 (Q866F4)
- Pasteurella multocida (strain Pm70): cya (Q05766)
- Podospora anserina (Pleurage anserina): Q01513
- Proteus mirabilis: cya (Q59685)
- Rattus norvegicus (Rat): Adcy2 (P26769), Adcy3 (P21932), Adcy4 (P26770), Adcy5 (Q04400), Adcy6 (Q03343), Adcy8 (P40146), Adcy10 (Q9Z286)
- Rhizobium meliloti (strain 1021) (Ensifer meliloti) (Sinorhizobium meliloti): cya1 (P19485), cya2 (Q52915), cya3 (Q9Z3Q0)
- Saccharomyces cerevisiae (strain ATCC 204508 / S288c) (Baker's yeast): CYR1 (P08678)
- Salmonella typhi: cyaA (P0A1A8)
- Salmonella typhimurium (strain LT2 / SGSC1412 / ATCC 700720): cyaA (P0A1A7)
- Schizosaccharomyces pombe (strain 972 / ATCC 24843) (Fission yeast): cyr1 (P14605)
- Shigella flexneri: cyaA (P59739)
- Streptomyces coelicolor (strain ATCC BAA-471 / A3(2) / M145): cya (P40135)
- Streptomyces griseus: cya (Q9WXC3)
- Trypanosoma brucei brucei: GRESAG 4.1 (Q99279), GRESAG 4.2 (Q99396), GRESAG 4.3 (Q99280), ESAG4 (Q26721)
- Trypanosoma congolense: Q26896
- Trypanosoma equiperdum: ESAG4C (P26338)
- Xenopus laevis (African clawed frog): adcy9 (P98999)
- Yersinia intermedia: cya (P30528)
- Yersinia pestis: cya (P40127)
